Ganglioside GA1(d18:0)
======================

SwissLipids class SLM:000758352.
Synonyms: beta-D-galactosyl-(1->3)-N-acetyl-beta-D-galactosaminyl-(1->4)-beta-D-galactosyl-(1->4)-beta-D-glucosyl-(1<->1')-ceramide(d18:0)
Parent class: Ganglioside GA1
Formula: C45H81N2O23R
SMILES: O[C@H]1[C@H](O[C@@H](O[C@@H]2[C@H]([C@H](O[C@@H]3[C@H](O)[C@H]([C@H](O[C@@H]4[C@H](O[C@@H](OC[C@@H]([C@@H](CCCCCCCCCCCCCCC)O)NC(=O)*)[C@@H]([C@H]4O)O)CO)O[C@@H]3CO)O)O[C@H](CO)[C@@H]2O)NC(C)=O)[C@@H]([C@H]1O)O)CO
ChEBI: CHEBI:141620
Lipid structures in the class: 85